A compound

Properties:
  Formula: C20H36N2O3SR2

Reactions:
  8 (S)-Methylmalonyl-CoA + this compound + 16 NADPH + 16 H+ <=> 8 CoA + C40-Phthioceranyl-[(hydroxy)phthioceranic acid synthase] + 16 NADP+ + 8 CO2 + 8 H2O (R12380, EC 2.3.1.287)
  7 (S)-Methylmalonyl-CoA + this compound + 14 NADPH + 14 H+ <=> 7 CO2 + C37-Phthioceranyl-[(hydroxy)phthioceranic acid synthase] + 14 NADP+ + 7 CoA + 7 H2O (R12381, EC 2.3.1.287)
  (Palmitoyl)adenylate + Peptidyl-carrier protein <=> AMP + this compound (R12397, EC 6.2.1.57)
  ATP + Hexadecanoic acid + Peptidyl-carrier protein <=> AMP + Diphosphate + this compound (R12398, EC 6.2.1.57)

The compound described above: Palmitoyl-[(hydroxy)phthioceranic acid synthase]
KEGG compound C22124

Comment:
  Generic compound in reaction hierarchy

Cross-references:
  PubChem: 405226316
